Metabolic pathway of D-mannitol in O
Proteome sequencing and analysis of Ophiocordyceps sinensis at different culture periods. Bo Zhang, et al. BMC Genomics. 2020;21:886. PMC7731760, F4

The metabolic pathway of D-mannitol in O. sinensis zjut. The biosynthesis pathway of D-mannitol was constructed based on the annotation of the O. sinensis zjut proteome. The precursor of D-mannitol is D-mannitol-1P which is formed from β-D-fructose-6P. The dotted line represented the protein did not annotated to the O. sinensis zjut proteome. The DEPs (HK, manA, PFK, mtlD, FBP) was shown with bold fonts. HK: Hexokinase; manA: Mannose-6-phosphate isomerase; FBP: Fructose-1,6-bisphosphatase I; pfkA: 6-phosphofructokinase; GPI: Glucose-6-phosphate isomerase; E5.1.3.15: Glucose-6-phosphate 1-epimerase; FBA: Fructose-bisphosphate aldolase; galM: Aldose 1-epimerase; pgm: Phosphoglucomutase; mtlD: Mannitol-1-phosphate 5-dehydrogenase; PFK: 6-phosphofructo-2-kinase; PFKFB2: Fructose-2,6-biphosphatase 2; PFKFB4: Fructose-2,6-biphosphatase 4

Candidate Homo sapiens genes, from OCR of the figure and alias matching: GALM, GPI, PFKFB2, PFKFB4
